chloride:oxygen oxidoreductase
KEGG reaction R05721

Equation
Cl- + Oxygen <=> Chlorous acid

Compounds
* Oxygen (C00007, O2)
* Cl- (C00698, Cl)
* Chlorous acid (C01486, HClO2)

Enzymes
* chlorite O2-lyase (EC 1.13.11.49)

Cross-references
* RHEA: 21407
